Organism: Mycolicibacterium smegmatis (Mycobacterium smegmatis)

Sub-pathway: D-alanine from L-alanine
Step 1 of 1: Alanine racemase, gene alr, UniProt P94967, EC 5.1.1.1
  L-alanine = D-alanine [RHEA:20249]
  Cofactors: pyridoxal 5'-phosphate
  Evidence for the pathway: by sequence model

Pathway: D-alanine biosynthesis (amino-acid biosynthesis) in Mycolicibacterium smegmatis (Mycobacterium smegmatis).
